Target: hsa-miR-20b-5p
Organism: Homo sapiens
Identifier: MIMAT0001413

Regulation collected from pathway and interaction resources:
- E2F1 (Transcription factor E2F1) regulates transcription of hsa-miR-20b-5p [TransmiR; PMID 19034270]
- EGR1 (Early growth response protein 1) induces transcription of hsa-miR-20b-5p [TransmiR; PMID 23945289]
- ESR1 (Estrogen receptor) induces transcription of hsa-miR-20b-5p [TransmiR; PMID 19706389]
- MAX (Protein max) induces transcription of hsa-miR-20b-5p [TransmiR; PMID 20080637]
- MITF (Microphthalmia-associated transcription factor) regulates transcription of hsa-miR-20b-5p [TransmiR; PMID 19056895]
- MYC (Myc proto-oncogene protein) represses transcription of hsa-miR-20b-5p [TransmiR; PMID 20878079]
- MYCN (N-myc proto-oncogene protein) induces transcription of hsa-miR-20b-5p [TransmiR; PMID 20080637]
- RUNX1 (Runt-related transcription factor 1) represses transcription of hsa-miR-20b-5p [TransmiR; PMID 17589498]